The Ras→Raf→MEK1/2→ERK1/2 signalling pathway
Small Molecule Inhibitors of the ERK Signalling Pathway: Towards Novel Anti-cancer Therapeutics. Jeremy L. Yap, et al. ChemMedChem. ;6(1):38-48. PMC3477473, F1

Schematic representation of the Ras→Raf→MEK1/2→ERK1/2 signalling pathway. GF = growth factor, RTK = receptor tyrosine kinase, Grb2 = growth factor receptor-bound protein 2; Sos = son of sevenless; P indicates a phosphorylated serine, threonine or tyrosine residue.
